# Parathion + H2O <=> Diethylthiophosphoric acid + 4-Nitrophenol
KEGG reaction R05421

Equation:
Parathion + H2O <=> Diethylthiophosphoric acid + 4-Nitrophenol

Compounds:
* H2O (C00001, H2O)
* 4-Nitrophenol (C00870, C6H5NO3)
* Parathion (C06604, C10H14NO5PS)
* Diethylthiophosphoric acid (C06607, C4H11O3PS)

Substrate-product pairs:
* 4-Nitrophenol / Parathion (RC01374)
* Parathion / Diethylthiophosphoric acid (RC01375)

Pathways:
* Aminobenzoate degradation (map00627)
* Microbial metabolism in diverse environments (map01120)

Enzymes:
* aryldialkylphosphatase (EC 3.1.8.1)
